# 2-hydroxy-3-keto-5-methylthiopentenyl-1-phosphate phosphatase
KEGG ortholog K08966
Symbol: mtnX
EC: 3.1.3.87

Reactions catalysed
* 2-Hydroxy-3-keto-5-methylthiopentenyl-1-phosphate + H2O <=> 1,2-Dihydroxy-5-(methylthio)pent-1-en-3-one + Orthophosphate (R07394)

Pathways
* Cysteine and methionine metabolism (map00270)
* Metabolic pathways (map01100)

Modules
* Methionine salvage pathway (M00034)

Functional classification
* Enzymes > 3. Hydrolases > 3.1  Acting on ester bonds > 3.1.3  Phosphoric-monoester hydrolases > 3.1.3.87  2-hydroxy-3-keto-5-methylthiopentenyl-1-phosphate phosphatase

Genes in model organisms
* Bacillus subtilis subsp. subtilis 168: mtnX

Cross-references
* COG: COG4359
* GO: 0043716

References
* Sekowska A and Danchin A. The methionine salvage pathway in Bacillus subtilis. BMC Microbiol 2:8 (2002) doi:10.1186/1471-2180-2-8
